Glycolysis in Salmonella dublin (strain CT_02021853)

Class: Carbohydrate degradation

Sub-pathway: D-glyceraldehyde 3-phosphate and glycerone phosphate from D-glucose
Step 2 of 4: Glucose-6-phosphate isomerase, gene pgi (SeD_A4615), UniProt B5FQP5, EC 5.3.1.9
  alpha-D-glucose 6-phosphate = beta-D-fructose 6-phosphate [RHEA:11816]
  Location: Cytoplasm
  Function: Catalyzes the reversible isomerization of glucose-6-phosphate to fructose-6-phosphate.
  Evidence for the pathway: by sequence model
Step 3 of 4: ATP-dependent 6-phosphofructokinase, gene pfkA (SeD_A4460), UniProt B5FPR2, EC 2.7.1.11
  beta-D-fructose 6-phosphate + ATP = beta-D-fructose 1,6-bisphosphate + ADP + H(+) [RHEA:16109]
  Cofactors: Mg(2+)
  Regulation: Allosterically activated by ADP and other diphosphonucleosides, and allosterically inhibited by phosphoenolpyruvate.
  Location: Cytoplasm
  Function: Catalyzes the phosphorylation of D-fructose 6-phosphate to fructose 1,6-bisphosphate by ATP, the first committing step of glycolysis.
  Evidence for the pathway: by sequence model

Sub-pathway: D-glyceraldehyde 3-phosphate from glycerone phosphate
Step 1 of 1: Triosephosphate isomerase, gene tpiA (SeD_A4480), UniProt B5FPS9, EC 5.3.1.1
  D-glyceraldehyde 3-phosphate = dihydroxyacetone phosphate [RHEA:18585]
  Location: Cytoplasm
  Evidence for the pathway: by sequence model

Sub-pathway: pyruvate from D-glyceraldehyde 3-phosphate
Step 2 of 5: Phosphoglycerate kinase, gene pgk (SeD_A3411), UniProt B5FUI2, EC 2.7.2.3
  (2R)-3-phosphoglycerate + ATP = (2R)-3-phospho-glyceroyl phosphate + ADP [RHEA:14801]
  Location: Cytoplasm
  Evidence for the pathway: by sequence model
Step 3 of 5: 2,3-bisphosphoglycerate-dependent phosphoglycerate mutase, gene gpmA (SeD_A0867), UniProt B5FP39, EC 5.4.2.11
  (2R)-2-phosphoglycerate = (2R)-3-phosphoglycerate [RHEA:15901]
  Function: Catalyzes the interconversion of 2-phosphoglycerate and 3-phosphoglycerate.
  Evidence for the pathway: by sequence model
Step 3 of 5: Probable phosphoglycerate mutase GpmB, gene gpmB (SeD_A4997), UniProt B5FTD9, EC 5.4.2.-
  (2R)-2-phosphoglycerate = (2R)-3-phosphoglycerate [RHEA:15901]
  Evidence for the pathway: by sequence model
Step 4 of 5: Enolase, gene eno (SeD_A3266), UniProt B5FTU9, EC 4.2.1.11
  (2R)-2-phosphoglycerate = phosphoenolpyruvate + H2O [RHEA:10164]
  Cofactors: Mg(2+)
  Location: Cytoplasm. Secreted. Cell surface
  Function: Catalyzes the reversible conversion of 2-phosphoglycerate (2-PG) into phosphoenolpyruvate (PEP). It is essential for the degradation of carbohydrates via glycolysis.
  Evidence for the pathway: by sequence model
